3-Dehydroshikimate (cpd01716) in ModelSEED biochemistry

formula C7H7O5, charge -1, mass 171.0; SMILES O=C([O-])C1=CC(=O)[C@@H](O)[C@H](O)C1; InChIKey SLWWJZMPHJJOPH-PHDIDXHHSA-M

Synonyms: (4S,5R)-4,5-dihydroxy-3-oxocyclohex-1-ene-1-carboxylate; 3-dehydro-shikimate; 3-dehydroshikimic acid; 5-dehydroshikimate; 5-dehydroshikimic acid

KEGG C02637; MetaCyc 3-DEHYDRO-SHIKIMATE; ChEBI 16630; BiGG 3dhsk

Formed in:
- NADP + Shikimate <=> NADPH + H+ + 3-Dehydroshikimate (rxn01740, EC 1.1.1.25, 1.1.1.282)
- Pyrroloquinoline-quinone + Shikimate => PQQH2 + 3-Dehydroshikimate (rxn01742, EC 1.1.5.8, 1.1.99.25)
- 5-Dehydroquinate <=> H2O + 3-Dehydroshikimate (rxn02213, EC 4.2.1.10)
- NAD + Shikimate <=> NADH + H+ + 3-Dehydroshikimate (rxn04662, EC 1.1.1.-, 1.1.1.282)
- H+ [outside] + 3-Dehydroshikimate [outside] <=> H+ [inside] + 3-Dehydroshikimate [inside] (rxn12374)
- Shikimate + NAD-P-OR-NOP <=> H+ + 3-Dehydroshikimate + NADH-P-OR-NOP (rxn24538, EC 1.1.1.282)
- Shikimate + Quinones <=> 3-Dehydroshikimate + Reduced-Quinones (rxn27111, EC 1.1.5.8)
- Shikimate + Vitamin K1 <=> 3-Dehydroshikimate + Phytonadiol (rxn37547, EC 1.1.5.8)
- Shikimate + p-Benzosemiquinone <=> H+ + Quinol + 3-Dehydroshikimate (rxn37548, EC 1.1.5.8)
- Shikimate + 2-Demethylmenaquinone 8 <=> 3-Dehydroshikimate + 2-Demethylmenaquinol 8 (rxn37549, EC 1.1.5.8)
- Shikimate + Demethylphylloquinone <=> 3-Dehydroshikimate + 3-phytyl-1,4-naphtoquinol (rxn37550, EC 1.1.5.8)
- Shikimate + Ubiquinone-8 => 3-Dehydroshikimate + Ubiquinol-8 (rxn37551, EC 1.1.5.8)
- Shikimate + Ubiquinone-9 => 3-Dehydroshikimate + ubiquinol(9) (rxn37552, EC 1.1.5.8)
- Shikimate + Ubidecarenone => 3-Dehydroshikimate + ubiquinol(10) (rxn37553, EC 1.1.5.8)
- Shikimate + a_quinone <=> 3-Dehydroshikimate + a quinol (rxn52393)
Consumed in:
- 3-Dehydroshikimate => H2O + Protocatechuate (rxn01188, EC 4.2.1.118)
- NADP + 3-Dehydroshikimate <=> NADPH + H+ + 3,5-didehydroshikimate (rxn22448)
- 3-Dehydroshikimate => D-Erythrose4-phosphate (rxn28417)
- 3-Dehydroshikimate => 2 H+ + Gallate (rxn28419)